Reaction: H(+) [side 1] + PE(20:0/18:2(9Z,12Z)) [side 2] + ADP [side 1] + phosphate [side 1] = PE(20:0/18:2(9Z,12Z)) [side 1] + ATP [side 1] + H2O [side 1]
Mass and charge balanced. Transport between compartments.
Compounds:
- H(+) (MNXM1; mnx:PROTON), H, charge 1, SMILES [H+]
- PE(20:0/18:2(9Z,12Z)) (MNXM32591; chebi:170675), C43H82NO8P, charge 0, SMILES CCCCC/C=C\C/C=C\CCCCCCCC(=O)O[C@H](COC(=O)CCCCCCCCCCCCCCCCCCC)COP(=O)(O)OCCN
- ADP (MNXM40333; chebi:456216), C10H12N5O10P2, charge -3, SMILES NC1=NC=NC2=C1N=CN2[C@@H]1O[C@H](COP(=O)([O-])OP(=O)([O-])[O-])[C@@H](O)[C@H]1O
- phosphate (MNXM9; chebi:43474), HO4P, charge -2, SMILES [H]OP(=O)([O-])[O-]
- ATP (MNXM3; chebi:30616), C10H12N5O13P3, charge -4, SMILES NC1=NC=NC2=C1N=CN2[C@@H]1O[C@H](COP(=O)([O-])OP(=O)([O-])OP(=O)([O-])[O-])[C@@H](O)[C@H]1O
- H2O (WATER; mnx:WATER), H2O, charge 0, SMILES [H]O[H]

The same reaction in each source database:
- ModelSEED: H2O [inside] + ATP [inside] + 1-20:0-2-18:2-phosphatidylethanolamine [inside] = ADP [inside] + Phosphate [inside] + H+ [inside] + 1-20:0-2-18:2-phosphatidylethanolamine [outside]

Names: Mg2+-ATPase; 3.6.3.1-RXN.ce.metaexp.CPD-8383_CPD-8383; ATP phosphohydrolase (phospholipid-flipping); aminophospholipid-transporting ATPase; flippase; phospholipid-translocating ATPase
EC numbers: 3.6.3.1 (Transferred entry: 7.6.2.1)
Source identifiers: ModelSEED rxn18311
MetaNetX MNXR174638
